SHU1 (SGD:S000000998)
Organism: Saccharomyces cerevisiae S288C
Type: Gene Ontology causal activity model

Annotated activities:
- SHU1 acts in maintenance of rDNA [genetic interaction: PMID 21372173]
- SHU1 acts in DNA recombinase assembly [mutant phenotype: PMID 23575680]
- SHU1 has no recorded molecular function [no data found: GO_REF:0000015]
- SHU1 acts in recombinational repair [genetic interaction: PMID 15654096]
Other statements:
- SHU1 (located in nucleolus) [direct assay: PMID 21372173]
- SHU1 (located in site of double-strand break) [mutant phenotype: PMID 23575680]
- SHU1 (part of Shu complex) [physical interaction: PMID 15654096]